One subsystem of iAT_PLT_636, a genome-scale metabolic model of Homo sapiens: 2 reactions and 4 genes.

reaction | equation | compartment | EC | gene rule | PMID
Heme oxygenase 1 | 5 H+ + 3 NADPH + 3 O2 + Protoheme → Biliverdin cytosol + Carbon monoxide + Fe2+ + 3 H2O + 3 NADP+ | cytosol | 1.14.99.3 | HMOX1 or HMOX2 | -
Nad(p)h biliverdin reductase | Biliverdin cytosol + H+ + NADPH → Bilirubin cytosol + NADP+ | cytosol | 1.3.1.24 | BLVRA or BLVRB | -

Subsystem: Heme Degradation